Organism: Homo sapiens

Regulation collected from pathway and interaction resources:
- Binding partners, no direction known: EIF2S1 [HINT, HuRI, IntAct; PMID 30699057, 33961781, 32296183]

Intercellular roles and location: intracellular, receptor

Target: PRMT7
Identifier: Q9NVM4
Protein name: Protein arginine N-methyltransferase 7